MNXR195078: reaction in the MetaNetX namespace

Reaction: Enzyme-inhibitor complex (MNXM1099741) = 1-(4-Aminophenyl)sulfonyl-4,6-dimethylpyrimidin-2-one (MNXM1133063) + Papain-like protease (MNXM1137389)
Not balanced or not checked.
Compounds:
- Enzyme-inhibitor complex (MNXM1099741; sabiorkM:30233)
- 1-(4-Aminophenyl)sulfonyl-4,6-dimethylpyrimidin-2-one (MNXM1133063; sabiorkM:31928), C12H13N3O3S, charge 0, SMILES CC1=CC(C)=NC(=O)N1S(=O)(=O)C1=CC=C(N)C=C1
- Papain-like protease (MNXM1137389; sabiorkM:31925)
EC numbers: 3.4.22.n14

The same reaction in each source database:
- SABIO-RK 15680: Papain-like protease + 1-(4-Aminophenyl)sulfonyl-4,6-dimethylpyrimidin-2-one = Enzyme-inhibitor complex
